MNXR201536: reaction in the MetaNetX namespace

Reaction: S-methylmercury-L-cysteine (MNXM1560901) [side 1] + L-methionine (MNXM738804) [side 2] = S-methylmercury-L-cysteine (MNXM1560901) [side 2] + L-methionine (MNXM738804) [side 1]
Mass and charge balanced. Transport between compartments.
Compounds:
- S-methylmercury-L-cysteine (MNXM1560901; chebi:190186), C4H9HgNO2S, charge 0, SMILES C[Hg]SC[C@H]([NH3+])C(=O)[O-]
- L-methionine (MNXM738804; chebi:57844), C5H11NO2S, charge 0, SMILES CSCC[C@H]([NH3+])C(=O)[O-]

The same reaction in each source database:
- Rhea 71103: S-methylmercury-L-cysteine(out) + L-methionine(in) = S-methylmercury-L-cysteine(in) + L-methionine(out)
